Pathway figure: Evaluating a New Class of AKT/mTOR Activators for HIV Latency-Reversing Activity Ex Vivo and In Vivo
Paper: Evaluating a New Class of AKT/mTOR Activators for HIV Latency-Reversing Activity Ex Vivo and In Vivo. Andrea Gramatica, et al. J Virol. 2021 Apr;95(8):e02393-20. PMC8103695, F5
Possible Homo sapiens genes, matched automatically to the figure's text: DEPTOR, TSC2, TSC1, RHEB, GSK3B, IRS1

Caption: Schematic summary of the pathway induced by the GSK-3i tideglusib, leading to activation of AKT/mTOR signaling. All phosphorylation events reported here were experimentally confirmed by NanoString analysis or whole-cell phosphoproteomics. Solid arrows/lines indicate interaction previously reported in the literature; dotted arrows/lines represent proposed interactions. Green arrows/lines indicate activation; red arrows/lines indicate inhibition (note that in many circumstances, a negative regulatory phosphorylation blocks the inhibitory effect of a protein, leading to activation). The indicated phosphorylation sites represent activating (green) or inhibitory (red) phosphorylation events.
